vinorine hydroxylase
KEGG ortholog K22326
Symbol: CYP5437
EC: 1.14.14.104

## Reactions catalysed
- Vinorine + [Reduced NADPH---hemoprotein reductase] + Oxygen <=> Vomilenine + [Oxidized NADPH---hemoprotein reductase] + H2O (R05877)

## Pathways
- Indole alkaloid biosynthesis (map00901)
- Metabolic pathways (map01100)
- Biosynthesis of secondary metabolites (map01110)

## Modules
- Ajmaline biosynthesis, geissoschizine => ajmaline (M00979)

## Functional classification
- Enzymes > 1. Oxidoreductases > 1.14  Acting on paired donors, with incorporation or reduction of molecular oxygen > 1.14.14  With reduced flavin or flavoprotein as one donor, and incorporation of one atom of oxygen into the other donor > 1.14.14.104  vinorine hydroxylase

## Cross-references
- GO: 0050596

## References
- Dang TT et al. Dual Catalytic Activity of a Cytochrome P450 Controls Bifurcation at a Metabolic Branch Point of Alkaloid Biosynthesis in Rauwolfia serpentina. Angew Chem Int Ed Engl 56:9440-9444 (2017) doi:10.1002/anie.201705010
